YHR175W-A (SGD:S000028553)
GO-CAM causal activity model. Organism: Saccharomyces cerevisiae S288C.

Annotated activities:
- YHR175W-A has no recorded biological process [no data found: GO_REF:0000015]
- YHR175W-A has no recorded molecular function [no data found: GO_REF:0000015]
Other statements:
- YHR175W-A (active in cytosol) [direct assay: PMID 40704575]